Organism: Homo sapiens

Regulation collected from pathway and interaction resources:
Signalling regulators without a cited paper, each activates [this gene product]: TFAP2A [Wang]
TFAP2A (Transcription factor AP-2-alpha) induces transcription of [this gene product] [DoRothEA-A, HTRI, HTRIdb, RegNetwork, TRED, TRRUST, DoRothEA confidence A; PMID 9067290]
Binding partners, no direction known: NME1 [HINT, HPRD, IntAct, SPIKE; PMID 33961781, 11042679, 16189514, 25416956, 31515488, 16713569]; NME2 [HINT, HPRD, Lit-BM-17, SPIKE; PMID 33961781, 11042679, 16169070, 16713569]; [this gene product] [HINT, HPRD; PMID 11042679]; SGTA [HPRD, HuRI, IntAct, SPIKE; PMID 16189514, 25416956, 32296183, 16713569]; UBQLN1 [HuRI, IntAct; PMID 25416956, 32296183]; UBQLN4 [HPRD, SPIKE; PMID 16713569]

Intercellular roles and location: intracellular

Target: NME3
Identifier: Q13232
Protein name: Nucleoside diphosphate kinase C